HI (cpd12742) in ModelSEED biochemistry

formula I, charge -1, mass 127.0

Formed in:
- I2 + Thyroglobulin L-tyrosine <=> H+ + HI + Thyroglobulin 3-Iodotyrosine (rxn12163, EC 1.11.1.8)
- I2 + Thyroglobulin 3-Iodotyrosine <=> H+ + HI + Thyroglobulin 3,5-diiodotyrosine (rxn12164, EC 1.11.1.8)
Consumed in:
- H+ + 3-Iodo-L-tyrosine + HI <=> L-Tyrosine + I2 (rxn06409, EC 1.11.1.8)
- H+ + L-Diiodotyrosine + HI <=> I2 + 3-Iodo-L-tyrosine (rxn06542, EC 1.11.1.8)